aldehydo-L-rhamnose (cpd31888) in ModelSEED biochemistry

formula C6H12O5, charge 0, mass 164.158; SMILES C[C@H](O)[C@H](O)[C@@H](O)[C@@H](O)C=O; InChIKey PNNNRSAQSRJVSB-BXKVDMCESA-N

Synonyms: (2R,3R,4S,5S)-2,3,4,5-tetrahydroxyhexanal; L-Rha

MetaCyc CPD-15405; ChEBI 16055

Formed in:
- aldehydo-L-rhamnose [inside] <=> aldehydo-L-rhamnose [outside] (rxn50334)